Organism: Homo sapiens
EC: 3.2.1.183; 2.7.1.60
Copies in the complex: 2

Function:
Regulates and initiates biosynthesis of N-acetylneuraminic acid (NeuAc), a precursor of sialic acids. Plays an essential role in early development (By similarity). Required for normal sialylation in hematopoietic cells. Sialylation is implicated in cell adhesion, signal transduction, tumorigenicity and metastatic behavior of malignant cells.

Reactions catalysed:
Uridine diphosphate-N-acetylglucosamine + Water => N-Acetylmannosamine + Uridine 5'-diphosphate
N-Acetylmannosamine + Adenosine triphosphate => N-Acetyl-D-mannosamine 6-phosphate + Adenosine diphosphate

Enzyme or complex: Bifunctional UDP-N-acetyl glucosamine 2-epimerase / N-acetylmannosamine kinase (Bifunctional UDP-N-acetylglucosamine 2-epimerase/N-acetylmannosamine kinase, GNE, UniProt Q9Y223)